Pathway figure: PCAT6 May Be a Whistler and Checkpoint Target for Precision Therapy in Human Cancers
Paper: PCAT6 May Be a Whistler and Checkpoint Target for Precision Therapy in Human Cancers. Feng Jiang, et al. Cancers (Basel). 2021 Dec;13(23):6101. PMC8656686, F2
Possible Homo sapiens genes, matched automatically to the figure's text: BRD4, CBX2, TGFBR2, TGFBR1, METTL3, IGF2BP2, MTOR, TPD52, NDUFA13, HMGA2, YY1, IGF2BP1
Possible Mus musculus genes, matched automatically to the figure's text: Brd4, Cbx2, 1S, Tgfbr2, Tgfbr1, Mettl3, Igf2bp2, Br, Mtor, Tpd52, Hmga2, Yy1, Igf2bp1

Caption: PCAT6 promotes PI3K/AKT/mTOR signaling Pathway. By sponging miRNAs, PCAT6 affects the PI3K/AKT/mTOR signaling pathway in multiple, cancers, including BrCa, CRC, GBM, HCC, PCa, Osa, PA, PDAC. *: PCAT6 is likely to activate the PI3K/AKT/mTOR signaling by regulating ceRNA mechanisms.
